Organism: Homo sapiens

Regulation collected from pathway and interaction resources:
- ID1 (DNA-binding protein inhibitor ID-1) inhibits [this complex] [SIGNOR; PMID 9242638]
- ID2 (DNA-binding protein inhibitor ID-2) inhibits [this complex] [SIGNOR; PMID 9242638]
- ID3 (DNA-binding protein inhibitor ID-3) inhibits [this complex] [SIGNOR; PMID 9242638]

Intercellular roles and location: intracellular

Target: MYOD1+TCF4
Identifier: complex of P15172_P15884